Organism: Methanococcus aeolicus (strain ATCC BAA-1280 / DSM 17508 / OCM 812 / Nankai-3)

Sub-pathway: N-acetyl-alpha-D-glucosamine 1-phosphate from alpha-D-glucosamine 6-phosphate (route II)
Step 2 of 2: Bifunctional protein GlmU, gene Maeo_0642, UniProt A6UUQ4, EC 2.7.7.23, 2.3.1.157
  N-acetyl-alpha-D-glucosamine 1-phosphate + UTP + H(+) = UDP-N-acetyl-alpha-D-glucosamine + diphosphate [RHEA:13509]
  alpha-D-glucosamine 1-phosphate + acetyl-CoA = N-acetyl-alpha-D-glucosamine 1-phosphate + CoA + H(+) [RHEA:13725]

Sub-pathway: UDP-N-acetyl-alpha-D-glucosamine from N-acetyl-alpha-D-glucosamine 1-phosphate
Step 1 of 1: Bifunctional protein GlmU, gene Maeo_0642, UniProt A6UUQ4, EC 2.7.7.23, 2.3.1.157
  N-acetyl-alpha-D-glucosamine 1-phosphate + UTP + H(+) = UDP-N-acetyl-alpha-D-glucosamine + diphosphate [RHEA:13509]
  alpha-D-glucosamine 1-phosphate + acetyl-CoA = N-acetyl-alpha-D-glucosamine 1-phosphate + CoA + H(+) [RHEA:13725]
  Function: Catalyzes the last two sequential reactions in the de novo biosynthetic pathway for UDP-N-acetyl-glucosamine (UDP-GlcNAc). Responsible for the acetylation of GlcN-1-P to GlcNAc-1-P, and for the uridyl transfer from UTP to GlcNAc-1-P, to produce UDP-GlcNAc and pyrophosphate (By similarity).

Pathway: UDP-N-acetyl-alpha-D-glucosamine biosynthesis (nucleotide-sugar biosynthesis) in Methanococcus aeolicus (strain ATCC BAA-1280 / DSM 17508 / OCM 812 / Nankai-3).
